17 alpha-Hydroxyprogesterone Caproate
Homo sapiens, Comparative Toxicogenomics Database, MeSH D000077713

17 alpha-Hydroxyprogesterone Caproate results in decreased expression of protein:
- FSHB, LHB (PMID 8082440)
- PGR (PMID 9208491)

17 alpha-Hydroxyprogesterone Caproate results in decreased secretion of protein:
- IL1B (PMID 18756431)

17 alpha-Hydroxyprogesterone Caproate binds to protein:
- PGR (PMID 18060946)

17 alpha-Hydroxyprogesterone Caproate binds to protein alternative form:
- PGR (PMID 18060946)

Interactions in context:
- 17 alpha-Hydroxyprogesterone Caproate inhibits the reaction [[Dexamethasone co-treated with Rosiglitazone co-treated with 1-Methyl-3-isobutylxanthine co-treated with INS protein] results in increased expression of and results in increased secretion of ADIPOQ protein] (PMID 29782964)
- 17 alpha-Hydroxyprogesterone Caproate inhibits the reaction [[6-fluorotestosterone co-treated with Norgestrel] binds to and results in increased activity of AR protein] (PMID 33049310)
- CYP3A4 protein affects the metabolism of 17 alpha-Hydroxyprogesterone Caproate (PMID 20097724)
- CYP3A7 protein affects the metabolism of 17 alpha-Hydroxyprogesterone Caproate (PMID 20097724)
- 17 alpha-Hydroxyprogesterone Caproate binds to and results in decreased activity of ESR1 protein (PMID 33049310)
- 17 alpha-Hydroxyprogesterone Caproate binds to and results in decreased activity of ESR2 protein (PMID 33049310)
- [17 alpha-Hydroxyprogesterone Caproate co-treated with Rosiglitazone co-treated with 1-Methyl-3-isobutylxanthine co-treated with INS protein] results in increased expression of FABP4 protein (PMID 29782964)
- 17 alpha-Hydroxyprogesterone Caproate inhibits the reaction [Dexamethasone results in increased expression of FKBP5 mRNA] (PMID 19255438)
- 17 alpha-Hydroxyprogesterone Caproate inhibits the reaction [NR3C1 protein results in increased expression of FKBP5 mRNA] (PMID 19255438)
- 17 alpha-Hydroxyprogesterone Caproate inhibits the reaction [Lipopolysaccharides results in increased expression of IL6 protein] (PMID 20810098)
- 17 alpha-Hydroxyprogesterone Caproate inhibits the reaction [lipoteichoic acid results in increased expression of IL6 protein] (PMID 20810098)
- 17 alpha-Hydroxyprogesterone Caproate binds to and results in increased activity of NR1I2 protein (PMID 33049310)
- 17 alpha-Hydroxyprogesterone Caproate binds to and results in decreased activity of and results in increased localization of NR3C1 protein (PMID 19255438)
- 17 alpha-Hydroxyprogesterone Caproate binds to and results in increased activity of NR3C1 protein (PMID 18060946)
- 17 alpha-Hydroxyprogesterone Caproate inhibits the reaction [NR3C1 protein results in increased expression of TSC22D3 mRNA] (PMID 19255438)
- 17 alpha-Hydroxyprogesterone Caproate binds to and results in increased activity of PGR protein (PMID 18060946)
- [Aminoglutethimide co-treated with 17 alpha-Hydroxyprogesterone Caproate] results in decreased expression of PGR protein (PMID 8565696)
- 17 alpha-Hydroxyprogesterone Caproate binds to and results in increased activity of PPARG protein (PMID 33049310)
- [17 alpha-Hydroxyprogesterone Caproate co-treated with Lipopolysaccharides] results in increased expression of TNF protein (PMID 16318612)
- 17 alpha-Hydroxyprogesterone Caproate inhibits the reaction [Dexamethasone results in increased expression of TSC22D3 mRNA] (PMID 19255438)

Effects on cell and tissue processes:
- [17 alpha-Hydroxyprogesterone Caproate co-treated with Rosiglitazone co-treated with 1-Methyl-3-isobutylxanthine co-treated with INS protein] results in increased negative regulation of fat cell differentiation, in Subcutaneous Fat, Stem Cells, Cells, Cultured (PMID 29782964)
- [17 alpha-Hydroxyprogesterone Caproate co-treated with Rosiglitazone co-treated with 1-Methyl-3-isobutylxanthine co-treated with INS protein] results in increased positive regulation of lipid storage, in Subcutaneous Fat, Stem Cells, Cells, Cultured (PMID 29782964)
- 17 alpha-Hydroxyprogesterone Caproate inhibits the reaction [[Dexamethasone co-treated with Rosiglitazone co-treated with 1-Methyl-3-isobutylxanthine co-treated with INS protein] results in increased positive regulation of lipid storage], in Subcutaneous Fat, Stem Cells, Cells, Cultured (PMID 29782964)
